KCTD10: innate immunity interactions
Curated in InnateDB. Organism: Homo sapiens.

KCTD10 interacts with CUL3 (physical association). affinity chromatography technology, PMID 21145461; affinity chromatography technology, PMID 19295130; anti tag coimmunoprecipitation, epithelial cell, embryonic kidney cell line, PMID 21145461
RHOB interacts with KCTD10 (physical association). two hybrid, PMID 19637314
RNF2 interacts with KCTD10 (physical association). coimmunoprecipitation, epithelial cell, prostate gland, PMID 24457600; affinity chromatography technology, PMID 24457600